Organism: Pseudomonas aeruginosa PAO1
Source: PAMDB

Proteins
Cytochrome o ubiquinol oxidase protein cyoD (cyoD, PA1320); Cytochrome o ubiquinol oxidase subunit 3 (cyoC, PA1319); Ubiquinol oxidase subunit 1 (cyoB, PA1318); Ubiquinol oxidase subunit 2 (cyoA, PA1317); Succinate dehydrogenase cytochrome b556 subunit (sdhC, PA1581); Succinate dehydrogenase hydrophobic membrane anchor subunit (sdhD, PA1582); Succinate dehydrogenase iron-sulfur subunit (sdhB, PA1584); Succinate dehydrogenase flavoprotein subunit (sdhA, PA1583)

Metabolites
fumarate; succinate; oxygen; H2O; H+

Pathway: succinate to cytochrome bo oxidase electron transfer (PWY0-1329)